Protein demyristoylase activity of SIRT6 that regulate protein localization of TNF (Human)
Organism: Homo sapiens
Type: Gene Ontology causal activity model
Gene products: SIRT6, TNF

Steps, upstream to downstream:
1. NAD-dependent protein demyristoylase activity, enabled by SIRT6 [PMID 23552949]
   input: TNF [PMID 23552949]
   occurs in: endoplasmic reticulum [PMID 23552949]
   part of: regulation of protein secretion [PMID 23552949]
   directly positively regulates (+) step 2 (TNF cytokine activity) [PMID 23552949]
2. cytokine activity, enabled by TNF [PMID 10748004]
   occurs in: extracellular region [PMID 18355445, PMID 21323571]
   part of: inflammatory response [PMID 21147091, PMID 22267480]